Trehalose biosynthesis in Shigella dysenteriae serotype 1 (strain Sd197)

Class: Glycan biosynthesis

Member: Trehalose-6-phosphate synthase, gene otsA (SDY_1193), UniProt Q32H58, EC 2.4.1.15
  D-glucose 6-phosphate + UDP-alpha-D-glucose = alpha,alpha-trehalose 6-phosphate + UDP + H(+) [RHEA:18889]
  Evidence for the pathway: by similarity
